# (1-Ribosylimidazole)-4-acetate
KEGG compound C05131

## Properties
Formula: C10H14N2O6
Exact mass: 258.0852
Mol weight: 258.23

## Reactions
1-(5-Phosphoribosyl)imidazole-4-acetate + H2O <=> (1-Ribosylimidazole)-4-acetate + Orthophosphate (R04479)

## Pathways
Histidine metabolism (map00340)

## Cross-references
PubChem: 7551
ChEBI: 141
J-GLOBAL: J2.704.880C
